Transcription factor: NAB1 (NGFI-A binding protein 1)
Species: Homo sapiens
Database: OmniPath curated transcription factor targets

Targets, with the resources that list them (1):
- MSLN (mesothelin): CollecTRI, TRRUST; PMID 23025254
